Relations of Homo sapiens POLRMT in Comparative Toxicogenomics Database, through Pathway Commons
Gene-to-gene relations here were derived automatically, often by joining two papers through a shared chemical. They need not mean that one gene acts on the other.

POLRMT has its state changed by OGA.
POLRMT is affected by 17beta-estradiol [PMID 23019147]; N(alpha)-methyl-L-tryptophan [PMID 31054353]; acrolein [PMID 32699268]; acrylamide [PMID 32763439]; alpha-pinene [PMID 32699268]; atrazine [PMID 22378314]; benzo[a]pyrene [PMID 27901495]; enzyme inhibitor [PMID 23301498]; genistein [PMID 23019147]; methyl methanesulfonate [PMID 23649840]; ozone [PMID 32699268]; paracetamol [PMID 17585979, 21420995, 31059760]; perfluorononanoic acid [PMID 25812627]; perfluorooctane-1-sulfonic acid [PMID 25812627]; perfluorooctanoic acid [PMID 25812627]; quercitrin [PMID 25193878]; ribonucleotide; sodium arsenite [PMID 34032870]; thimerosal [PMID 27188386]; valproic acid [PMID 29154799]; volatile organic compound [PMID 32699268].